MNXR200413: reaction in the MetaNetX namespace

Reaction: an L-valyl-[tRNAIle] (MNXM1563164) + H2O (WATER) = L-valine (MNXM199) + a tRNAIle (MNXM90879)
Not balanced or not checked.
EC numbers: 3.1.1

The same reaction in each source database:
- MetaCyc RXN-23945: an L-valyl-[tRNAIle] + H2O => a tRNAIle + L-valine + H+
